MNXR188029: reaction in the MetaNetX namespace

Reaction: 5,10-dihydro-9-dimethylallylphenazine 1-carboxylate (MNXM146255) + O2 (MNXM735438) = Endophenazine A (MNXM149040) + H2O (WATER)
Not balanced or not checked.

The same reaction in each source database:
- ModelSEED rxn48485: O2 + 5,10-dihydro-9-dimethylallylphenazine 1-carboxylate = H2O + endophenazine A
